Pathway: tetrahydrofolate interconversion
Organism: Escherichia coli O17:K52:H18 (strain UMN026 / ExPEC)

Class: One-carbon metabolism

Member: Bifunctional protein FolD, gene folD (ECUMN_0569), UniProt B7N983, EC 1.5.1.5, 3.5.4.9
  (6R)-5,10-methylene-5,6,7,8-tetrahydrofolate + NADP(+) = (6R)-5,10-methenyltetrahydrofolate + NADPH [RHEA:22812]
  (6R)-5,10-methenyltetrahydrofolate + H2O = (6R)-10-formyltetrahydrofolate + H(+) [RHEA:23700]
  Evidence for the pathway: by sequence model
Member: Serine hydroxymethyltransferase, gene glyA (ECUMN_2871), UniProt B7N6D8, EC 2.1.2.1
  (6R)-5,10-methylene-5,6,7,8-tetrahydrofolate + glycine + H2O = (6S)-5,6,7,8-tetrahydrofolate + L-serine [RHEA:15481]
  Cofactors: pyridoxal 5'-phosphate
  Location: Cytoplasm
  Evidence for the pathway: by sequence model
